Trace amine-associated receptor 1 (TAAR1), a TA- and amphetamine-activated GPCR, at a DA synapse
Trace Amines and the Trace Amine-Associated Receptor 1: Pharmacology, Neurochemistry, and Clinical Implications. Yue Pei, et al. Front Neurosci. 2016;10:148. PMC4820462, F1

Trace amine-associated receptor 1 (TAAR1), a TA- and amphetamine-activated GPCR, at a DA synapse. Amphetamines enter the presynaptic neurons through competitive reuptake inhibition of the DA transporter (DAT) and by diffusion through presynaptic membranes, causing release of DA by way of vesicular monoamine transporter-mediated exocytosis and reverse transport through the DAT. Both amphetamines and endogenous TAs activate TAAR1, leading to adenylyl cyclase (AC) activation and downstream stimulation of PKA/PKC. Like D2R, TAAR1 also signals via a G-protein independent, β-arrestin2-dependent pathway involving the protein kinase B (AKT)/glycogen synthase kinase 3 (GSK-3) β signaling cascade. In the case of striatal D2R, β-arrestin 2 has been shown to enhance the interaction between AKT and protein phosphatase 2A thereby resulting in AKT inactivation and increased activation of GSK-3. D2s are also GPCRs which when attached to TAAR1 form heterodimeric complexes. Interaction of TAAR1 with D2R reduces β-arrestin 2 recruitment to D2R and the ability of D2R to decrease cAMP production, whereas β-arrestin 2 signaling is enhanced, resulting in reduced GSK-3 activation. In addition, phosphorylation of the DAT through TAAR1-stimulated activation has been shown to lead to DAT internalization, which may result in reduced DA uptake under certain conditions.
